Organism: Bacillus velezensis (strain DSM 23117 / BGSC 10A6 / LMG 26770 / FZB42) (Bacillus amyloliquefaciens subsp. plantarum)

Sub-pathway: L-glutamate 5-semialdehyde from L-glutamate
Step 2 of 2: Gamma-glutamyl phosphate reductase, gene proA (RBAM_012940), UniProt A7Z3T1, EC 1.2.1.41
  L-glutamate 5-semialdehyde + phosphate + NADP(+) = L-glutamyl 5-phosphate + NADPH + H(+) [RHEA:19541]
  Location: Cytoplasm
  Evidence for the pathway: by sequence model

Pathway: L-proline biosynthesis (amino-acid biosynthesis) in Bacillus velezensis (strain DSM 23117 / BGSC 10A6 / LMG 26770 / FZB42) (Bacillus amyloliquefaciens subsp. plantarum).
